Organism: Lodderomyces elongisporus (strain ATCC 11503 / CBS 2605 / JCM 1781 / NBRC 1676 / NRRL YB-4239) (Yeast) (Saccharomyces elongisporus)

Sub-pathway: quinolinate from L-kynurenine
Step 2 of 3: Kynureninase, gene BNA5, UniProt A5DTF4, EC 3.7.1.3
  L-kynurenine + H2O = anthranilate + L-alanine + H(+) [RHEA:16813]
  3-hydroxy-L-kynurenine + H2O = 3-hydroxyanthranilate + L-alanine + H(+) [RHEA:25143]
  Cofactors: pyridoxal 5'-phosphate
  Location: Cytoplasm
  Evidence for the pathway: by sequence model
Step 3 of 3: 3-hydroxyanthranilate 3,4-dioxygenase, gene BNA1, UniProt A5E0Z9, EC 1.13.11.6
  3-hydroxyanthranilate + O2 = (2Z,4Z)-2-amino-3-carboxymuconate 6-semialdehyde [RHEA:17953]
  Cofactors: Fe(2+)
  Location: Cytoplasm
  Function: Catalyzes the oxidative ring opening of 3-hydroxyanthranilate to 2-amino-3-carboxymuconate semialdehyde, which spontaneously cyclizes to quinolinate.
  Evidence for the pathway: by sequence model

Pathway: NAD(+) biosynthesis (cofactor biosynthesis) in Lodderomyces elongisporus (strain ATCC 11503 / CBS 2605 / JCM 1781 / NBRC 1676 / NRRL YB-4239) (Yeast) (Saccharomyces elongisporus).
